TPST1 (tyrosylprotein sulfotransferase 1)
Signalling relations curated in SPIKE. Organism: Homo sapiens.

- Interacts with: SELPLG (IP) [PMID 16189514]